Uncharacterized protein YdfB (ydfB, UniProt P29009)

Organism: Escherichia coli K-12

Reactions it takes part in:
hypothetical protein => Uncharacterized protein YdfB